Pitpnm2, phosphatidylinositol transfer protein, membrane-associated 2 (Mus musculus)

Lipid-related gene in the LIPID MAPS Proteome Database (LMP006340). Gene ID 19679. UniProt Q6NS55.

Synonyms: NIR3; RDGBA2; Rdgb2; mKIAA1457
Map Location: 5 F 5 63.39 cM
GO function: metal ion binding (IEA); phospholipid binding (ISA)
GO process: transport (IEA)
GO component: intracellular (IDA)
Domains: DDHD; HAD-like domain; LNS2, Lipin/Ned1/Smp2; Phosphatidylinositol transfer protein; START-like domain